# Contignasterol
KEGG compound C19902

## Properties
Formula: C29H48O7
Exact mass: 508.3400
Mol weight: 508.69

## Cross-references
CAS: 137571-30-3
PubChem: 135626368
ChEBI: 144405
KNApSAcK: C00045796
